Pathway figure: The mTOR-dependent metabolic pathway
Paper: The Role of the Mammalian Target of Rapamycin (mTOR) in Pulmonary Fibrosis. Jessica Lawrence, et al. Int J Mol Sci. 2018 Mar;19(3):778. PMC5877639, F9
Candidate Homo sapiens genes, from OCR of the figure and alias matching: PIK3CB, PIK3CD, PIK3CA, PIK3R6, RPTOR, PIK3R4, AKT2, AKT3, PIK3R5, MTOR, AKT1, PIK3CG, PIK3R3
